Organism: Mus musculus

Ligands in cell-cell communication lists:
- Aimp1 (Aminoacyl tRNA synthase complex-interacting multifunctional protein 1): listed by NicheNet v1; predicted

Receptor: Amot
Protein name: Angiomotin